ATC0065
Type: synthetic organic

Targets:
1. MCH1 receptor [MCHR1] (antagonist; pKi 7.8-7.9; human; PMID 15677346)
2. MCH2 receptor [MCHR2] (antagonist; pIC50 5.8-5.9; human; PMID 15677346)